Pathway figure: Synthesis pathway of laurdan, M-laurdan, MoC-laurdan and C-laurdan
Paper: Characterization of M-laurdan, a versatile probe to explore order in lipid membranes. Serge Mazeres, et al. F1000Res. 2014;3:172. PMC4243762, Figure 1

Caption: Reagents and conditions: a] Naphthol-2, Lauroyl chloride (triethanolamine); b] Fries rearrangement, Methane sulfonic acid; c] (CH 3)2NH HCl, Na 2S 2O 5, NaOH, H 2O; c'] CH 3NH 2 HCl, Na 2S 2O 5, NaOH, H 2O; d] BrCH 2COOCH 3, Na 2HPO 4, CH 3CN; e] KOH, EtOH.
